Pathway figure: Metabolic pathways of importance for the developing brain
Paper: Trajectories of Brain Lactate and Re-visited Oxygen-Glucose Index Calculations Do Not Support Elevated Non-oxidative Metabolism of Glucose Across Childhood. Helene Benveniste, et al. Front Neurosci. 2018;12:631. PMC6141825, F1

Caption: Metabolic pathways of importance for the developing brain. Glycolysis, oxidative phosphorylation via the citric acid (TCA) cycle and the pentose phosphate pathway generating NADPH, and the use of ketone bodies as supplemental fuel are shown. The connections between glycolysis, complex carbohydrate, amino acid, protein, lipid, and nucleotide synthesis are also illustrated. The pathway fluxes that change during brain development to cause glucose utilization in excess of oxygen (enhanced non-oxidative metabolism of glucose) are not known. Glucose can be converted to lactate directly via the glycolytic pathway or after shunting through glycogen or the pentose shunt pathway, then either oxidized in the mitochondria or released from brain. Our diagram shows two pathways for mitochondrial lactate oxidation, direct lactate transport into the mitochondria and oxidation as has been reported in studies of muscle and brain (Brooks, , , ; Schurr, ; Passarella et al., ; Rogatzki et al., ) and conversion of lactate to pyruvate in the cytosol by cytosolic lactate dehydrogenase (cLDH) and subsequent transport into inner matrix of the mitochondria through pyruvate transporters. Although in muscle it has been reported that the large majority of lactate is directly oxidized in the mitochondria by mitochondrial LDH (mLDH), the effective blocking of glucose oxidation in brain cell cultures, synaptosomes, and brain slices by inhibition of the malate aspartate shuttle (MAS) (which transports the redox equivalent from NADH produced by cLDH into the mitochondria) (Fitzpatrick et al., ; Kauppinen et al., ; Cheeseman and Clark, ; Mckenna et al., ) and the inability of L-lactate to rescue glutamate toxicity in MAS-knockout neurons whereas it does in wild type (Llorente-Folch et al., ) suggests that brain mitochondria mainly use cytosolic pyruvate as an oxidative source. Also, LDH is considered to be a cytoplasmic marker in subcellular fractionation studies of brain (Johnson and Whittaker, ; Tamir et al., ), and <1% of the LDH in a brain homogenate is recovered in purified mitochondria (Lai and Clark, ; Lai et al., ). However, from the standpoint of this study the two pathways of lactate oxidation would lead to the same OGI as shown in Figure . Glucose can also be used for synthesis of glycogen, amino acids, proteins, complex carbohydrates, lipids, glycolipids, and glycoproteins, and nucleotides. The flux of the pentose shunt in developing brain is higher than in adult brain even though maximal capacity is similar at all ages (Baquer et al., ). The illustration is based metabolic pathways active in proliferative cells to explain the Warburg effect that involves aerobic glycolysis and lactate efflux (Vander Heiden et al., ). Warburg theories for cancer cells state that the increased glucose uptake is shunted through the pentose phosphate pathway for the additional NADPH needed for biosynthetic reactions. Theoretically, 5/6 of the glucose entering the oxidative branch of the pentose phosphate pathway should end up as lactate and be exported from the brain. However, if recycling of Fru-6-P back into the pentose shunt is complete, this pathway can contribute a higher fraction to the consumption of glucose in excess of oxygen (see text). It is an open question how much NADPH is needed to meet the biosynthetic needs for synaptogenesis. CoA, Coenzyme A; P, phosphate; FBP, fructose-1,6-P2; PEP, phosphoenolpyruvate. Modified from Figure 3 of Vander Heiden et al. () with permission of the authors. Reprinted with permission from AAAS.
